Pathway figure: Telomere biology and damage signaling
Paper: POT1 and Damage Response Malfunction Trigger Acquisition of Somatic Activating Mutations in the VEGF Pathway in Cardiac Angiosarcomas. Oriol Calvete, et al. J Am Heart Assoc. 2019 Sep 17;8(18):e012875. PMC6818007, F1
Candidate Homo sapiens genes, from OCR of the figure and alias matching: ATM, TPP1, ATR, POT1, TP53, CDK1, CDK2

Caption: Telomere biology and damage signaling. A, Elongation in germline/stem cells. The shelterin complex mediates telomere elongation by recruiting telomerase. Shelterin also represses the DNA damage response by preventing the activation of ATM and ATR through TPP1 and POT1 proteins, respectively. TPP1 is anchored to the chromosome by POT1 and TRF (telomeric repeat binding factor 1), which is another component of the shelterin complex. B, Telomere shortening in somatic cells. Somatic divisions entail telomere shortening due to the inhibition of telomerase recruitment mediated by the POT1 protein. C, Extremely short telomere. The shelterin complex cannot bind critically short telomeres. DNA damage response ATM/ATR activates the TP53/p21 cascade to inhibit CDK1/2. DNA damage markers such as γH2AX and TP53BP1 bind the short telomeres. DNA damage signaling mediates senescence, cell cycle arrest, and apoptosis. D,POT1 p.Arg117Cys (p.R117C) mutation carriers. The POT1 p.R117C mutation prevents POT1 from binding to TPP1 and from forming the OB‐fold to bind single‐strand DNA, which prevents POT1 from repressing ATR signaling. Telomere damage response is activated in POT1 p.R117C mutation carriers.
